Kinetic measurements of one enzymatic reaction
Lactococcus lactis subsp. cremoris: Dipeptidases (EC 3.4.13), pepV (Q84BV1). Source: Characterization and kinetic analysis of enzyme-substrate recognition by three recombinant lactococcal PepVs (PMID 16962986).
  - forward direction; rate law Michaelis-Menten; recombinant; pH 7.5, 37 °C; kcat 81.1 ± 3 s^-1, Km(Tyr-Leu) 0.00014 ± 1e-05 M, kcat/Km(Tyr-Leu) 5.71e+05 M^-1 s^-1
Lactococcus lactis subsp. hordniae: Dipeptidases (EC 3.4.13), pepV (Q84BU9). Source: Characterization and kinetic analysis of enzyme-substrate recognition by three recombinant lactococcal PepVs (PMID 16962986).
  - forward direction; rate law Michaelis-Menten; recombinant; pH 7.5, 37 °C; Km(Tyr-Leu) 0.0001 ± 1e-05 M, kcat/Km(Tyr-Leu) 8.01e+05 M^-1 s^-1, kcat 80.1 ± 4 s^-1
Lactococcus lactis subsp. lactis bv. Diacetylactis: Dipeptidases (EC 3.4.13), pepV (Q83U23). Source: Characterization and kinetic analysis of enzyme-substrate recognition by three recombinant lactococcal PepVs (PMID 16962986).
  - forward direction; rate law Michaelis-Menten; recombinant; pH 7.5, 37 °C; Km(Tyr-Leu) 0.00016 ± 4e-05 M, kcat/Km(Tyr-Leu) 5.54e+05 M^-1 s^-1, kcat 87 ± 8.6 s^-1

Reaction: H2O + Tyr-Leu <-> Tyrosine + Leucine (SABIO-RK)